Regulon: YPR015C regulon
Species: Saccharomyces cerevisiae S288c
Database: YEASTRACT+
Systematic name: YPR015C
Product: uncharacterized protein
Targets: 372 genes: 0 with DNA binding evidence, 372 with expression evidence, 0 with both
Sign: positive means that the factor raises the gene's expression

Microarray analysis - wt vs TF overexpression (indirect evidence; Chua 2006, PMID 16880382). Condition: Cells grown in selective medium supplemented with 2% raffinose before induction with 2% galactose for 3 h. Genes positively regulated (138):
PAU8, YBR138C, ATG42, SMP1, HPC2, ENP1, RIB5, REI1, HAB1, APE3, CHA1, SSK22, YCR102C, PAU3, MPH2, SOR2, RPL35B, YDL129W, RAD59, STP4, YDL038C, MAF1, CPP3, NRG1, UBC13,
HSP42, HSP31, PAU10, DLD3, FRD1, CYC7, UTR4, RAD23, GPP2, PAU5, GSY1, PAU11, TOS3, AMS1, ARO5, PNC1, SCM4, YGR111W, DAM1, RNR4, CRH1, ELP2, DFP4, NEM1, NEL1,
YHR078W, SAE3, ARO9, YHR138C, MPC2, OYE2, SET5, CSS1, SGA1, RNR3, TIR3, PAU15, PHO90, ELO1, YJL107C, RNR2, YJR084W, YJR096W, DAL5, PAU16, APE1, CWP1, RRP14, MAK11, SRL3,
PAU18, ATG10, YEH1, NFG1, TIS11, TFS1, YEF3, TMA10, PSY3, PGA3, ATR1, SUR7, ERG6, YET2, PGM2, CUS1, GAD1, HOR7, COS1, PRM1, YGP1, CUZ1, YNR071C, HXT17, PAU6,
PAU20, ENB1, IMA2, HPF1, ZPS1, RIB4, ARG1, DDR2, RRP6, CIN5, HMS1, RSB1, ETT1, TMC1, VAM3, BAG7, DCI1, THI72, ISU2, TMA16, SNC2, PDR10, FIT2, FIT3, PAU21,
SRP68, GUP2, PDH1, HAL1, SUE1, CUR1, GDB1, PRX1, CHS2, HSP26, ARG3, PRY3, IRC8

Microarray analysis - wt vs TF overexpression (indirect evidence; Chua 2006, PMID 16880382). Condition: Cells grown in selective medium supplemented with 2% raffinose before induction with 2% galactose for 3 h. Genes negatively regulated (234):
AMN1, TOS1, YBR184W, SDS24, OM14, PGK1, SRD1, LRG1, HO, SFA1, SRF1, GAL3, MRH1, SNF11, TPS2, TVP23, TVP15, TRS85, YCF1, KGD2, HOM2, SEC7, SDH4, RVB1, ADR1,
ADK1, MSW1, SUR2, ATP5, RAD34, MRPL35, MRP1, NKP1, TOM1, PFA5, RMT2, QCR7, SDD1, GTT3, EDC3, GCN4, PMI40, YND1, CHO1, YPT31, HMF1, RNR1, DOT6, DSE1, YER138W-A,
RTR1, AGX1, SEC4, COX4, AIM14, MRF1, GPG1, NPY1, OLE1, HEM2, AGA2, MUP1, DBF2, MEP1, YGR122W, PBP1, TDH3, YGR210C, YHB1, BCD1, COX6, MSR1, SUC2, KGD1, RPI1,
MAM33, MMF1, PCL7, CST6, BAR1, MNT3, FAA3, FAR1, INO1, MEF2, TPH3, TDH2, CYC1, ILM1, EFM3, JEN1, ASH1, FAS1, ZRT3, PIR1, YKL162C, APE2, SDH1, HAP4, CWP2,
MBR1, YKL091C, CUE2, MDH1, YKL069W, YNK1, MNR2, FBA1, YKL033W-A, SPT23, ATP7, NTR2, MRPL20, RNP1, SDH2, DNM1, IZH3, COX12, YPS1, APC2, YLR159W, UPS1, ARV1, HSP60, CTS1,
ATP14, ECM38, COX8, PDP3, TSL1, ATP18, TDA9, AIM32, PRM6, PRP39, UNG1, PPZ1, ARG7, ABF2, ATP25, JLP2, NDE1, TIF34, LDO16, RIM13, ALD3, MRPL44, RNA1, YHM2, FAA4,
COX7, SCS7, CAT8, UBP15, ADH6, EGT2, ATP11, MRPS18, RPL18B, CUS2, PDR17, ADE12, PPN2, IBD2, POL1, APJ1, GCD10, POR1, VAC7, COX5A, NCE103, SIS1, CIT1, SMM1, ACC1,
TIM23, NDJ1, SPE2, CSI2, ERP4, CKB2, CYT1, PTC5, GCY1, LSC1, THI80, MKK1, HUA2, SFG1, PUT4, CIN1, MNE1, GDH1, FEX1, ATP15, FUM1, CLN2, HUT1, USV1, NEW1,
DDC1, MRPL40, COX10, KES1, ODC1, PMA2, ATP20, SDD4, MSF1, ATG11, DBF20, BDH2, BOL3, GCV3, CDC19, FUN26, TOD6, COR1, ECM13, LSM2, RRN10, POP8, ACH1, EDS1, ATP3,
YRO2, TIP1, PFF1, PRY1, LOG1, TDH1, SDH9, MHP1, YLR035C-A
